A compound

## Properties
- Formula: C19H18O7
- Exact mass: 358.1053
- Mol weight: 358.342

## Classification
- Lipids > PK  Polyketides > PK13 Aromatic polyketides > PK1304 Anthracenes and phenanthrenes
- Phytochemical compounds > Polyketides > Anthraquinones > Anthraquinone type

This compound is Chryso-obtusin.
KEGG compound C17669

## Cross-references
- CAS: 70588-06-6
- PubChem: 96024012
- ChEBI: 81263
- NIKKAJI: J816.770B
